# PURB (purine rich element binding protein B)

Organism: Homo sapiens
Source: CollecTRI
Content: signed transcription factor to target gene interactions collected from curated and text-mined resources

Repressed targets (2):
- GNRH1 (gonadotropin releasing hormone 1): GEREDB; PMID 19996387
- MYH6 (myosin heavy chain 6): GEREDB, SIGNOR; PMID 12933792

Targets with no sign in the literature, counted as activated by default (2):
- CFC1 (cryptic, EGF-CFC family member 1): ExTRI; PMID 11751932
- MCAT (malonyl-CoA-acyl carrier protein transacylase): ExTRI; PMID 11751932
